Gentamicin C2
KEGG compound C02033

Properties:
* Formula: C20H41N5O7
* Exact mass: 463.3006
* Mol weight: 463.57

Reactions:
* Gentamicin C2 <=> Gentamicin C2a (R11300)
* Antibiotic JI-20B <=> Gentamicin C2 (R11304)

Pathways:
* Neomycin, kanamycin and gentamicin biosynthesis (map00524)
* Biosynthesis of secondary metabolites (map01110)

Classification:
* Secondary metabolites in pathway maps [br08011.html] > Biosynthetic pathways and modules of secondary metabolites

Comment:
* Component of Gentamicin C 

Cross-references:
* CAS: 25876-11-3
* PubChem: 5126
* ChEBI: 28292
* J-GLOBAL: J37.114I
